Candidate Homo sapiens genes, from OCR of the figure and alias matching: EGFR, PCNA, BAX, MMP9, CDH2

Caption: Mechanistic illumination of the inhibitory role of VB in GBMVB promotes the expression of miR-7-5p in GBM cells and facilitates the delivery of miR-7-5p by exosomes to recipient GBM cells. Then miR-7-5p inhibits GBM cell proliferation, migration, invasion, and microtubule formation in vitro as well as retarding the tumorigenesis and metastasis of GBM in vivo by inhibiting the EGFR/PI3K/Akt signaling pathway.
Paper: Tumor-derived exosomal microRNA-7-5p enhanced by verbascoside inhibits biological behaviors of glioblastoma in vitro and in vivo. Huan Wang, et al. Mol Ther Oncolytics. 2021 Mar 26;20:569-582. PMC7972934, Figure 7
Pathway figure: Mechanistic illumination of the inhibitory role of VB in GBMVB promotes the expression of miR-7-5p in GBM cells and facilitates the delivery of miR-7-5p by exosomes to recipient GBM cells
